KRT18P4 (Homo sapiens): relations recorded in Comparative Toxicogenomics Database

KRT18P4 is affected by aristolochic acid A [PMID 33212167].